Metabolism and Endocrine Disorders: What Wnt Wrong?
Metabolism and Endocrine Disorders: What Wnt Wrong?. Carolina N. Franco, et al. Front Endocrinol (Lausanne). 2022;13:887037. PMC9120667, F1

ß-catenin lies at the heart of the canonical Wnt signaling pathway. (A) In the absence of the Wnt ligands, Axin, APC, and GSK3 form the ß-catenin destruction complex. Axin serves as a scaffold for APC and GSK3, which bind and phosphorylate cytoplasmic ß-catenin, respectively. Phosphorylated ß-catenin is ubiquitinated by ß-TrCP and targeted for degradation in proteasomes. (B) Pathway activity is initiated by Wnt ligands that are secreted by neighboring cells. Wnt ligands are produced in the ER and become palmitoylated by Porcupine (PORCN) receptors, which in turn translocate Wnt ligands into the Golgi for endosomal exocytosis. Extracellular Wnt ligands bind to receptors Fz and LRP5/6 and trigger the removal of destruction complexes and Protein Arginine Methyltransferase 1 (PRMT1) from the cytosol to stabilize ß-catenin. Accumulated ß-catenin translocate into the nucleus and binds to LEF/TCF and induces gene transcription of targets such as c-Myc, cyclin D, Axin2, and alkaline phosphatase (ALP). Pathway activity is turned off by multiple mechanisms, including negative feedback inhibition whereby ß-catenin induces gene transcription of secreted Wnt inhibitors, sclerostin (Scl) and Dickopff 1 (Dkk1).

Automatic matches of the figure's words to Homo sapiens gene names (unchecked): DKK1, WLS, APC, CTNNB1, LRP6, LRP5, PRMT1, PORCN
